TP53BP1 (Homo sapiens): relations recorded in Comparative Toxicogenomics Database
This database curates links between chemicals and genes. Its gene-to-gene pairs are inferred by rule, often only because both genes are linked to the same chemical, so the cited papers may not show a direct effect.

TP53BP1 changes the state of PARP1 [PMID 25522274]; RB1 [PMID 25522274].
TP53BP1 has its expression controlled by BRCA2 [PMID 28211448]; FGF2 [PMID 37664457]; INS [PMID 28628672]; MSH3 [PMID 21285347]; TP53 [PMID 32905825].
TP53BP1 has its state changed by OGA.
TP53BP1 is affected by (-)-epigallocatechin 3-gallate [PMID 22079256]; 17beta-estradiol [PMID 31939680]; 2,2',4,4'-Tetrabromodiphenyl ether [PMID 31675489]; 2,4,6-tribromophenol [PMID 31675489]; 3-isobutyl-1-methyl-7H-xanthine [PMID 28628672]; 4-(N-nitrosomethylamino)-1-(3-pyridyl)butan-1-one [PMID 26231820]; 4-hydroxynon-2-enal [PMID 34503147]; 4-hydroxyphenyl retinamide [PMID 16570282]; 5'-phosphopyridoxal-6-azobenzene-2,4-disulfonic acid [PMID 32941855]; ADP [PMID 32941855]; ATP [PMID 32941855]; Arsenic [PMID 29161537]; CGP 52608 [PMID 28238834]; CX-5461 [PMID 28211448]; FR900359 [PMID 37730182]; GDP [PMID 32941855]; GTP [PMID 32941855]; IDP [PMID 32941855]; N(alpha)-methyl-L-tryptophan [PMID 31054353]; N-methyl-N-nitrosourea [PMID 27233451]; U0126 [PMID 32941855]; UDP [PMID 32941855]; UTP [PMID 32941855]; acrolein [PMID 32699268]; adenosine [PMID 32941855].
TP53BP1 is affected by adenosine 5'-monophosphate [PMID 32941855]; aflatoxin B1 [PMID 30157460]; alpha-pinene [PMID 32699268]; anthraquinone [PMID 32941855]; aristolochic acid A [PMID 33212167]; atrazine [PMID 22378314]; benzo[a]pyrene [PMID 27901495, 30157460, 32717239, 33393179]; biphenyl-4-amine [PMID 32905825]; bis(2-chloroethyl) sulfide [PMID 19845377]; bisphenol A [PMID 29027980, 29275510, 31601247, 31675489, 34947998, 36572933 and 1 more]; bisphenol F [PMID 28628672]; brefeldin A [PMID 27358234]; caesium-137 [PMID 32941855]; caffeine [PMID 35688186]; chromium(6+) [PMID 27793765]; cisplatin [PMID 24743697, 27358234]; coumarin [PMID 35688186]; crocidolite asbestos [PMID 17331233]; cyclosporin A [PMID 20106945]; cyhalothrin [PMID 34503147]; cyprodinil [PMID 34503147]; decabromodiphenyl ether [PMID 31675489]; dexamethasone [PMID 28628672]; doxorubicin [PMID 29803840, 36634904]; enzyme inhibitor [PMID 23301498].
TP53BP1 is affected by etoposide [PMID 26259609, 27358234]; fludioxonil [PMID 34503147]; geldanamycin [PMID 26705709]; gemcitabine [PMID 17039268]; guanosine [PMID 32941855]; hexadecanoic acid [PMID 28073184]; indometacin [PMID 28628672]; inosine [PMID 32941855]; iprodione [PMID 34503147]; ivermectin [PMID 32959892]; mercury dichloride [PMID 27188386]; methylmercury chloride [PMID 28001369]; oxaliplatin [PMID 21285347]; oxybenzone [PMID 31939680]; ozone [PMID 32699268]; pectolinarigenin [PMID 37393350]; pinocembrin [PMID 33393179]; potassium chromate [PMID 22079256]; procymidone [PMID 34503147]; propylparaben [PMID 31939680]; quercetin [PMID 35688186]; rac-1,2-dichloropropane [PMID 28300663]; ribonucleotide; sodium arsenite [PMID 29161537, 30528433]; tert-butyl hydroperoxide [PMID 27509014].
TP53BP1 is affected by thimerosal [PMID 27188386]; torcetrapib [PMID 23228038]; trichostatin A [PMID 24935251]; valproic acid [PMID 24935251]; volatile organic compound [PMID 32699268]; vorinostat [PMID 27188386].
TP53BP1 is in a complex with RORA.